UMP biosynthesis via salvage pathway in Streptococcus pyogenes serotype M6 (strain ATCC BAA-946 / MGAS10394)

Class: Pyrimidine metabolism

Sub-pathway: UMP from uracil
Step 1 of 1: Uracil phosphoribosyltransferase, gene upp (M6_Spy0353), UniProt Q5XDM5, EC 2.4.2.9
  UMP + diphosphate = 5-phospho-alpha-D-ribose 1-diphosphate + uracil [RHEA:13017]
  Cofactors: Mg(2+)
  Regulation: Allosterically activated by GTP.
  Function: Catalyzes the conversion of uracil and 5-phospho-alpha-D-ribose 1-diphosphate (PRPP) to UMP and diphosphate.
  Evidence for the pathway: by sequence model

Sub-pathway: UMP from uridine
Step 1 of 1: Uridine kinase, gene udk (M6_Spy1090), UniProt Q5XBI8, EC 2.7.1.48
  uridine + ATP = UMP + ADP + H(+) [RHEA:16825]
  cytidine + ATP = CMP + ADP + H(+) [RHEA:24674]
  Location: Cytoplasm
  Evidence for the pathway: by sequence model
